hypothetical protein (putative pseudogene) (PA4875)

Organism: Pseudomonas aeruginosa PAO1
Location: Cytoplasmic
Specific function: catalytic activity, molybdenum ion binding, pyridoxal phosphate binding

Gene Ontology:
Function: catalytic activity; molybdenum ion binding; pyridoxal phosphate binding